TPT1 (tumor protein, translationally-controlled 1)
Signalling relations curated in SPIKE. Organism: Homo sapiens.

Interacts with: SNX6 (IP) [PMID 16713569]; IKBKE (Y2H) [PMID 17145710]; ATP1A1 (IP) [PMID 16730713]; VHL (Y2H) [PMID 17145710, 17353931]; HLA-B (Y2H) [PMID 17145710]; EIF1B (Y2H) [PMID 17145710]; TSC22D1 (IP) [PMID 18325344]; EPB41 (Y2H) [PMID 17145710]